MNXR166980: reaction in the MetaNetX namespace

Reaction: H(+) + NADPH + 3-dehydro-15-methylhexadecasphinganine = NADP(+) + 15-methylhexadecasphinganine
Mass and charge balanced.
Compounds:
- H(+) (MNXM1; mnx:PROTON), H, charge 1, SMILES [H+]
- NADPH (MNXM738702; chebi:57783), C21H26N7O17P3, charge -4, SMILES NC(=O)C1=CN([C@@H]2O[C@H](COP(=O)([O-])OP(=O)([O-])OC[C@H]3O[C@@H](N4C=NC5=C4N=CN=C5N)[C@H](OP(=O)([O-])[O-])[C@@H]3O)[C@@H](O)[C@H]2O)C=CC1
- 3-dehydro-15-methylhexadecasphinganine (MNXM97099; chebi:70828), C17H36NO2, charge 1, SMILES CC(C)CCCCCCCCCCCC(=O)[C@@H]([NH3+])CO
- NADP(+) (MNXM5; chebi:58349), C21H25N7O17P3, charge -3, SMILES NC(=O)C1=CC=C[N+]([C@@H]2O[C@H](COP(=O)([O-])OP(=O)([O-])OC[C@H]3O[C@@H](N4C=NC5=C4N=CN=C5N)[C@H](OP(=O)([O-])[O-])[C@@H]3O)[C@@H](O)[C@H]2O)=C1
- 15-methylhexadecasphinganine (MNXM97029; chebi:70829), C17H38NO2, charge 1, SMILES CC(C)CCCCCCCCCCC[C@@H](O)[C@@H]([NH3+])CO

The same reaction in each source database:
- Rhea 34599: 15-methylhexadecasphinganine + NADP(+) = 3-dehydro-15-methylhexadecasphinganine + NADPH + H(+)
